Reaction: NADH + H(+) + menaquinone-6 = menaquinol-6 + NAD(+)
Mass and charge balanced.

The same reaction in each source database:
- ModelSEED: NADH + H+ + Menaquinone6 = NAD + Menaquinol6

Names: quinone reductase; DT-diaphorase; NAD(P)H dehydrogenase; NAD(P)H dehydrogenase (quinone); NAD(P)H menadione reductase; NAD(P)H-quinone dehydrogenase; NAD(P)H-quinone oxidoreductase; NAD(P)H2 dehydrogenase (quinone); NAD(P)H: (quinone-acceptor)oxidoreductase; NAD(P)H: menadione oxidoreductase; NAD(P)H:(quinone-acceptor) oxidoreductase; NAD(P)H:quinone oxidoreductase; NADH-menadione reductase; NQO1; NQOR-RXN.c.metaexp.CPD-12124_CPD-9724_NAD_NADH; QR1; dehydrogenase, reduced nicotinamide adenine dinucleotide (phosphate, quinone); diaphorase; flavoprotein NAD(P)H-quinone reductase; menadione oxidoreductase; menadione reductase; naphthoquinone reductase; p-benzoquinone reductase; phylloquinone reductase; reduced NAD(P)H dehydrogenase; reduced nicotinamide-adenine dinucleotide (phosphate) dehydrogenase; viologen accepting pyridine nucleotide oxidoreductase; vitamin K reductase; vitamin-K reductase; NQOR-RXN.d.metaexp.CPD-12124_CPD-9724_NAD_NADH
EC numbers: 1.6.5.2 (NAD(P)H dehydrogenase (quinone))
Source identifiers: ModelSEED rxn36810, ModelSEED rxn36887
MetaNetX MNXR182050
